Organism: Buchnera aphidicola subsp. Baizongia pistaciae (strain Bp)

Sub-pathway: L-threonine from L-aspartate
Step 1 of 5: Bifunctional aspartokinase/homoserine dehydrogenase, gene thrA (bbp_183), UniProt Q89AR4, EC 2.7.2.4, 1.1.1.3
  L-aspartate 4-semialdehyde + NADPH + H(+) => L-homoserine + NADP(+) [RHEA:15761]
  L-aspartate 4-semialdehyde + NADH + H(+) => L-homoserine + NAD(+) [RHEA:15757]
  L-aspartate + ATP => 4-phospho-L-aspartate + ADP [RHEA:23776]
  Cofactors: a metal cation
  Function: Bifunctional aspartate kinase and homoserine dehydrogenase that catalyzes the first and the third steps toward the synthesis of lysine, methionine and threonine from aspartate.
  Evidence for the pathway: by similarity
Step 2 of 5: Aspartate-semialdehyde dehydrogenase, gene asd (bbp_398), UniProt Q89AB8, EC 1.2.1.11
  L-aspartate 4-semialdehyde + phosphate + NADP(+) = 4-phospho-L-aspartate + NADPH + H(+) [RHEA:24284]
  Function: Catalyzes the NADPH-dependent formation of L-aspartate-semialdehyde (L-ASA) by the reductive dephosphorylation of L-aspartyl-4-phosphate.
  Evidence for the pathway: by sequence model
Step 3 of 5: Bifunctional aspartokinase/homoserine dehydrogenase, gene thrA (bbp_183), UniProt Q89AR4, EC 2.7.2.4, 1.1.1.3
  L-aspartate 4-semialdehyde + NADPH + H(+) => L-homoserine + NADP(+) [RHEA:15761]
  L-aspartate 4-semialdehyde + NADH + H(+) => L-homoserine + NAD(+) [RHEA:15757]
  L-aspartate + ATP => 4-phospho-L-aspartate + ADP [RHEA:23776]
  Cofactors: a metal cation
  Function: Bifunctional aspartate kinase and homoserine dehydrogenase that catalyzes the first and the third steps toward the synthesis of lysine, methionine and threonine from aspartate.
  Evidence for the pathway: by similarity
Step 4 of 5: Homoserine kinase, gene thrB (bbp_182), UniProt P59568, EC 2.7.1.39
  L-homoserine + ATP = O-phospho-L-homoserine + ADP + H(+) [RHEA:13985]
  Location: Cytoplasm
  Evidence for the pathway: by sequence model
Step 5 of 5: Threonine synthase, gene thrC (bbp_181), UniProt Q89AR5, EC 4.2.3.1
  O-phospho-L-homoserine + H2O = L-threonine + phosphate [RHEA:10840]
  Cofactors: pyridoxal 5'-phosphate
  Function: Catalyzes the gamma-elimination of phosphate from L-phosphohomoserine and the beta-addition of water to produce L-threonine.

Pathway: L-threonine biosynthesis (amino-acid biosynthesis) in Buchnera aphidicola subsp. Baizongia pistaciae (strain Bp).
